MK-886
Cavia porcellus, Comparative Toxicogenomics Database, MeSH C060893

MK-886 results in decreased activity of protein:
- ALOX5 (PMID 8482329)
- ALOX5AP (PMID 7522174)
- PPARA (PMID 20472647)
